Pathway: L-serine biosynthesis
Organism: Bacteroides fragilis (strain YCH46)

Class: Amino-acid biosynthesis

Sub-pathway: L-serine from 3-phospho-D-glycerate
Step 2 of 3: Phosphoserine aminotransferase, gene serC (BF2018), UniProt Q64UR4, EC 2.6.1.52
  O-phospho-L-serine + 2-oxoglutarate = 3-phosphooxypyruvate + L-glutamate [RHEA:14329]
  4-(phosphooxy)-L-threonine + 2-oxoglutarate = (R)-3-hydroxy-2-oxo-4-phosphooxybutanoate + L-glutamate [RHEA:16573]
  Cofactors: pyridoxal 5'-phosphate
  Location: Cytoplasm
  Evidence for the pathway: by sequence model
